vitamin D3 1,25-hydroxylase
KEGG ortholog K24389
Symbol: vdh, CYP107BR1
EC: 1.14.15.-

Functional classification:
KEGG Orthology (KO) > Brite Hierarchies > Protein families: metabolism > Cytochrome P450
Cytochrome P450 > Cytochrome P450, bacteria type > CYP107 family

Cross-references:
COG: COG2124

References:
Fujii Y et al. Purification, characterization, and directed evolution study of a vitamin D3 hydroxylase from Pseudonocardia autotrophica. Biochem Biophys Res Commun 385:170-5 (2009) doi:10.1016/j.bbrc.2009.05.033
